Curated chemical-gene interactions, Comparative Toxicogenomics Database
Organism: Mus musculus

Effects on cell and tissue processes:
- the compound results in decreased cell population proliferation, in Leukocytes, Cell Line, Tumor (PMID 7656239)

Compound: N(1), N(12)-diethylspermine (MeSH C052614)
